One subsystem of Model Exported from COBRA Toolbox (BioModels BIOMD0000001089), a genome-scale metabolic model of an unnamed organism: 901 reactions and 418 genes (part 4 of 5).

reaction | equation | compartment | EC | gene rule | PMID
orotidine 5 phosphate carboxy lyase UMP forming | H+ + Orotidylic acid → CO2 + UMP | cytosol | 4.1.1.23 | peg3_481 or peg3_552 | -
UMP diphosphate phospho alpha D ribosyltransferase | PRPP + Uracil → PPi + H+ + UMP | cytosol | 2.4.2.9 | peg3_216 and (peg3_259 or peg3_216) | -
Nicotinate D ribonucleotide diphosphate phosphoribosyltransferase | PPi + Nicotinate ribonucleotide ⇌ PRPP + Niacin | cytosol | 2.4.2.11 | peg3_361 | -
5 fluorouridine monophosphate diphosphate phospho alpha D ribosyl transferase | PRPP + 5-FU ⇌ PPi + 5-Fluorouridine monophosphate | cytosol | 2.4.2.10 | peg3_972 | -
L serine hydro lyase adding indole L tryptophan forming | L-Serine + indol → H2O + L-Tryptophan | cytosol | 4.2.1.122, 4.2.1.20 | peg3_516 and (peg3_520 or peg3_521) | -
Hypoxanthine ion-coupled transport | H+ [extracellular space] + HYXN [extracellular space] ⇌ H+ [cytosol] + HYXN [cytosol] | several | - | peg3_802 or peg3_442 | -
hypoxanthine NAD oxidoreductase | HYXN + H2O + NAD → H+ + NADH + XAN | cytosol | 1.17.1.4 | unknown gene | -
ATP:pantothenate 4'-phosphotransferase | ATP + Pantetheine ⇌ H+ + ADP + Phosphopantetheine | cytosol | 2.7.1.33, 2.7.1.34 | peg3_1229 | -
O Succinyl L homoserine succinate lyase deaminating 2 oxobutanoate forming | H2O + O-Succinyl-L-homoserine → H+ + Succinate + NH3 + 2-Oxobutyrate | cytosol | 2.5.1.48, 4.3.1.- | peg3_1392 | -
L-Serine hydro-lyase (adding homocysteine) | L-Serine + Selenohomocysteine ⇌ H2O + Selenocystathionine | cytosol | 4.2.1.22 | peg3_39 | -
isoheptadecanoyl-CDPdiacylglycerol-serine O-phosphatidyltransferase | L-Serine + CDP-1,2-diisoheptadecanoylglycerol → 2 H+ + CMP + Diisoheptadecanoylphosphatidylserine | cytosol | 2.7.8.8 | unknown gene | -
isoheptadecanoyl-phosphatidylserine decarboxylase | 2 H+ + Diisoheptadecanoylphosphatidylserine → CO2 + Diisoheptadecanoylphosphatidylethanolamine | cytosol | 4.1.1.65 | unknown gene | -
S 3 methyl 2 oxopentanoate NAD 2 oxidoreductase CoA methylbutanoylating | CoA + NAD + 3MOP → NADH + CO2 + 2-Methylbutyryl-CoA | cytosol | 1.2.1.-, 1.2.1.25 | unknown gene | -
beta-D-Glucose-6-phosphate:NADP+ 1-oxoreductase | NADP + beta-D-Glucose 6-phosphate → H+ + NADPH + 6-phospho-D-glucono-1-5-lactone | cytosol | 1.1.1.49 | peg3_1123 | -
D glucose 1 epimerase | D-Glucose ⇌ beta-D-Glucose | cytosol | 5.1.3.3 | peg3_65 | -
ATP beta D glucose 6 phosphotransferase | ATP + beta-D-Glucose → H+ + ADP + beta-D-Glucose 6-phosphate | cytosol | 2.7.1.1, 2.7.1.2 | peg3_1022 | -
3-Ketolactose galactohydrolase | H2O + 3-Ketolactose ⇌ beta-D-Glucose + 3-Keto-beta-D-galactose | cytosol | 3.2.1.23 | peg3_71 or peg3_70 | -
Gal beta1 3GalNAc beta1 4Gal beta1 4Glc beta1 1Cer galactohydrolase | H2O + GA1 ⇌ Galactose + GA2 | cytosol | 3.2.1.23 | peg3_71 or peg3_70 | -
ATP:D-galactose 1-phosphotransferase | Galactose + ATP ⇌ H+ + ADP + D-Galactose 1-phosphate | cytosol | 2.7.1.6 | peg3_747 or peg3_67 | -
UTP alpha D galactose 1 phosphate uridylyltransferase | UTP + D-Galactose 1-phosphate ⇌ PPi + UDP-galactose | cytosol | 2.7.7.10 | peg3_746 | -
UDPglucose 4-epimerase | UDP-glucose ⇌ UDP-galactose | cytosol | 5.1.3.2 | peg3_1451 | -
UDP-D-galactopyranose furanomutase | UDP-galactose ⇌ UDP-D-galacto-1,4-furanose | cytosol | 5.4.99.9 | peg3_246 | -
D Galactosyl N acetyl D galactosaminyl N acetylneuraminyl D galactosyl D glucosylceramide galactohydrolase | H2O + GM1 ⇌ Galactose + GM2 | cytosol | 3.2.1.23 | peg3_70 or peg3_71 | -
beta-D-Galactosyl-1,4-beta-D-glucosylceramide galactohydrolase | H2O + LacCer ⇌ Glucocerebroside + beta D-Galactose | cytosol | 3.2.1.23 | peg3_71 or peg3_70 | -
UDP apiose apigenin 7 O beta D glucoside 2 O beta D apiofuranosyltransferase | UDP-apiose + Cosmetin ⇌ UDP + Apiin | cytosol | 2.4.2.25 | peg3_837 | -
trans-2-Methyl-5-isopropylhexa-2,5-dienal dehydrogenase | H2O + NAD + trans-2-Methyl-5-isopropylhexa-2,5-dienal ⇌ 2 H+ + NADH + trans-2-Methyl-5-isopropylhexa-2,5-dienoic acid | cytosol | 1.2.1.- | peg3_1273 | -
hydrogenase (ubiquinone-8: 2 protons) | 2 H+ [cytosol] + H2 [cytosol] + Ubiquinone-8 [cytosol] → 2 H+ [extracellular space] + Ubiquinol-8 [cytosol] | several | 1.18.99.1 | unknown gene and peg3_644 and unknown genes | -
ATP:guanidinoethyyl-methyl-phosphate phosphotransferase | ATP + Guanidinoethyl methyl phosphate ⇌ H+ + ADP + N'-Phosphoguanidinoethyl methyl phosphate | cytosol | 2.7.3.7 | peg3_1494 | -
Succinate-semialdehyde:NADP+ oxidoreductase | H2O + NADP + 4-Oxobutanoate → 2 H+ + NADPH + Succinate | cytosol | 1.2.1.16, 1.2.1.79 | peg3_709 | -
L-methionine R-oxide transport via ABC system | H2O [cytosol] + ATP [cytosol] + L-methionine R-oxide [extracellular space] → H+ [cytosol] + ADP [cytosol] + Phosphate [cytosol] + L-methionine R-oxide [cytosol] | several | - | (peg3_1302 or peg3_786 or peg3_785) and peg3_789 and unknown gene | -
Lead (Pb+2) ABC transporter | H2O [cytosol] + ATP [cytosol] + Pb [cytosol] → H+ [cytosol] + ADP [cytosol] + Phosphate [cytosol] + Pb [extracellular space] | several | - | peg3_1718 or peg3_1126 | -
Guanosine aminohydrolase | H+ + H2O + Guanosine ⇌ NH3 + Xanthosine | cytosol | 3.5.4.15 | peg3_371 | -
rxn03463 | CMP-N-acetylneuraminate + GT1a ⇌ H+ + CMP + GQ1_c | cytosol | 2.4.99.8 | peg3_446 | -
2,3-Dihydroxy-3-methylbutanoate hydro-lyase | 2,3-Dihydroxy-isovalerate → H2O + 3-Methyl-2-oxobutanoate | cytosol | 4.2.1.9 | peg3_1092 | -
2-phenylacetamide amidohydrolase | H+ + H2O + 2-Phenylacetamide ⇌ NH3 + PACT | cytosol | 3.5.1.4 | peg3_1574 | -
ATP:nucleoside-phosphate phosphotransferase | ATP + Nucleoside phosphate ⇌ ADP + NDP | cytosol | 2.7.4.4 | peg3_1307 or peg3_1190 | -
oligopeptide transporting ATPase | H2O [cytosol] + ATP [cytosol] + L-alanylglycine [extracellular space] → H+ [cytosol] + ADP [cytosol] + Phosphate [cytosol] + L-alanylglycine [cytosol] | several | 3.6.3.23, 3.A.1.5.- | peg3_1260 or peg3_1262 or peg3_1261 or peg3_1194 or peg3_1197 or peg3_861 or peg3_1196 or peg3_1195 or peg3_1385 | -
diphosphate phosphohydrolase | PPi + H2O → H+ + 2 Phosphate | cytosol | 3.6.1.1 | peg3_206 | -
Dipeptide transport via ABC system (ala-thr) | H2O [cytosol] + ATP [cytosol] + ala-L-Thr-L [extracellular space] → H+ [cytosol] + ADP [cytosol] + Phosphate [cytosol] + ala-L-Thr-L [cytosol] | several | 3.A.1.5.- | peg3_1260 or peg3_1262 or peg3_1261 or peg3_1196 or peg3_861 or peg3_1385 or peg3_1195 or peg3_1194 or peg3_1197 | -
diacylglycerol kinase (n-C14:1) | ATP + 1,2-Diacyl-sn-glycerol ditetradec-7-enoyl ⇌ ADP + 1,2-ditetradec-7-enoyl-sn-glycerol 3-phosphate | cytosol | 2.7.1.107 | peg3_918 | -
Dipeptide transport via ABC system (ala-glu) | H2O [cytosol] + ATP [cytosol] + ala-L-glu-L [extracellular space] → H+ [cytosol] + ADP [cytosol] + Phosphate [cytosol] + ala-L-glu-L [cytosol] | several | 3.A.1.5.- | peg3_1260 or peg3_1262 or peg3_1261 or peg3_1197 or peg3_1194 or peg3_1385 or peg3_1195 or peg3_1196 or peg3_861 | -
Cadmium translocating P type ATPase | H2O [cytosol] + ATP [cytosol] + Cd2+ [cytosol] → H+ [cytosol] + ADP [cytosol] + Phosphate [cytosol] + Cd2+ [extracellular space] | several | 3.6.3.3, 3.6.3.46, 3.A.3.-.- | peg3_1126 or peg3_1718 | -
cadminum transport out via antiport | H+ [extracellular space] + Cd2+ [cytosol] + K+ [extracellular space] ⇌ H+ [cytosol] + Cd2+ [extracellular space] + K+ [cytosol] | several | - | peg3_866 | -
ATP:shikimate 3-phosphotransferase | ATP + Shikimate ⇌ H+ + ADP + 3-phosphoshikimate | cytosol | 2.7.1.71 | peg3_505 | -
guanosine 3 5 bisdiphosphate 3 diphosphohydrolase | H2O + Guanosine 3',5'-bis(diphosphate) → PPi + GDP | cytosol | 3.1.7.2 | peg3_211 | -
NADH dehydrogenase (menaquinone-8 & 0 protons) | H+ + NADH + Menaquinone 8 → NAD + Menaquinol 8 | cytosol | 1.6.5.3 | peg3_269 | -
galactarate hydro lyase 5 dehydro 4 deoxy D glucarate forming | D-Mucic acid → H2O + 5-Dehydro-4-deoxy-D-glucarate | cytosol | 4.2.1.42 | peg3_1693 | -
(S)-2-Aceto-2-hydroxybutanoate:NADP+ oxidoreductase (isomerizing) | 2-Aceto-2-hydroxybutanoate ⇌ (R)-3-Hydroxy-3-methyl-2-oxopentanoate | cytosol | 1.1.1.86, 5.4.99.3 | peg3_1079 or peg3_1079 | -
H2Ot5 | H2O [cytosol] → H2O [extracellular space] | several | - | unknown gene | -
1D myo Inositol 1 phosphate phosphohydrolase | H2O + Inositol 1-phosphate → Phosphate + L-Inositol | cytosol | 3.1.3.25 | peg3_186 | -
rxn03185 | CMP-N-acetylneuraminate + GD1a ⇌ H+ + CMP + GT1b | cytosol | 2.4.99.8 | peg3_446 | -
rxn02687 | NAD + (R)-Mandelate ⇌ H+ + NADH + Benzoylformate | cytosol | 1.1.1.379, 1.2.1.- | peg3_1273 | -
ATP:AMP phosphotransferase | H+ + ATP + AMP ⇌ 2 ADP | cytosol | 2.7.4.3 | peg3_1526 | -
dCMP aminohydrolase | H+ + H2O + dCMP → NH3 + dUMP | cytosol | 3.5.4.12 | peg3_756 | -
hydroxycinnamoyl CoA anthocyanidin 3 5 diglucoside 5 O glucoside 6 O hydroxycinnamoyltransferase | 4-Coumaroyl-CoA + Pelargonin ⇌ CoA + Pelargonidin 3-O-beta-D-glucoside 5-O-(6-coumaroyl-beta-D-glucoside) | cytosol | 2.3.1.153 | peg3_451 | -
L-Histidinol-phosphate phosphohydrolase | H2O + L-histidinol-phosphate → Phosphate + L-Histidinol | cytosol | 3.1.3.15 | peg3_398 | -
L-Histidinol:NAD+ oxidoreductase | NAD + L-Histidinol ⇌ H+ + NADH + L-Histidinal | cytosol | 1.1.1.23 | peg3_376 or peg3_376 | -
L-Histidinal:NAD+ oxidoreductase | H2O + NAD + L-Histidinal → 2 H+ + NADH + L-Histidine | cytosol | 1.1.1.23 | peg3_376 or peg3_376 | -
ATP sedoheptulose 1 phosphotransferase | ATP + Volemulose ⇌ ADP + Sedoheptulose 1-phosphate | cytosol | 2.7.1.3 | peg3_1229 | -
nonpolar amino acid transporting ATPase | H2O [cytosol] + ATP [cytosol] + L-Leucine [extracellular space] → H+ [cytosol] + ADP [cytosol] + Phosphate [cytosol] + L-Leucine [cytosol] | several | 3.6.3.22 | peg3_713 or peg3_717 or peg3_716 or peg3_714 or peg3_715 or peg3_718 or peg3_719 | -
D-Fructose-1,6-bisphosphate 1-phosphohydrolase | H2O + D-fructose-1,6-bisphosphate → Phosphate + D-fructose-6-phosphate | cytosol | 3.1.3.11 | peg3_398 | -
rxn04779 | H+ + H2O + Cyromazine ⇌ NH3 + N-Cyclopropylammeline | cytosol | 3.5.4.- | peg3_756 | -
rxn04780 | H+ + H2O + N-Cyclopropylammeline ⇌ NH3 + N-Cyclopropylammelide | cytosol | 3.5.4.- | peg3_756 | -
rxn04781 | H+ + H2O + N-Cyclopropylammelide ⇌ Cyanuric acid + Cyclopropylamine | cytosol | 3.5.4.- | peg3_756 | -
rxn07875 | H2O + NAD + Geranial ⇌ 2 H+ + NADH + Geranic acid | cytosol | 1.2.1.-, 1.2.1.86 | peg3_1273 | -
2-Acetolactate carboxy-lyase | H+ + ALCTT → CO2 + ACTN | cytosol | 4.1.1.5 | peg3_655 | -
R Butane 2 3 diol NAD oxidoreductase | NAD + BDOH ⇌ H+ + NADH + ACTN | cytosol | 1.1.1.4 | peg3_1303 or peg3_1624 | -
Acetoin racemase | ACTN ⇌ (S)-Acetoin | cytosol | 5.1.2.4 | peg3_329 | -
gamma-glutamyl-gamma aminobutyric acid dehydrogenase | H2O + NADP + gamma-glutamyl-gamma-butyraldehyde → 2 H+ + NADPH + gamma-Glutamyl-GABA | cytosol | 1.2.1.- | peg3_1273 | -
oligopeptide transporting ATPase | H2O [cytosol] + ATP [cytosol] + Cys-Gly [extracellular space] → H+ [cytosol] + ADP [cytosol] + Phosphate [cytosol] + Cys-Gly [cytosol] | several | 3.6.3.23, 3.A.1.5.- | peg3_1260 or peg3_1262 or peg3_1261 or peg3_1196 or peg3_861 or peg3_1385 or peg3_1195 or peg3_1194 or peg3_1197 | -
D gluconate transport via proton symport reversible | H+ [extracellular space] + GLCN [extracellular space] ⇌ H+ [cytosol] + GLCN [cytosol] | several | - | peg3_651 | -
Ammonia transport via diffusion | NH3 [extracellular space] ⇌ NH3 [cytosol] | several | - | peg3_921 | -
lactate oxidation | Ubiquinone-8 + L-Lactate → Ubiquinol-8 + Pyruvate | cytosol | 1.1.2.3 | peg3_1151 | -
nickel transport via ABC system | H2O [cytosol] + ATP [cytosol] + Ni2+ [extracellular space] → H+ [cytosol] + ADP [cytosol] + Phosphate [cytosol] + Ni2+ [cytosol] | several | 3.6.3.24, 7.2.2.i | peg3_1115 | -
formamidopyrimidine nucleoside triphosphate amidohydrolase | H2O + Formamidopyrimidine nucleoside triphosphate ⇌ H+ + Formate + 2,5-Diaminopyrimidine nucleoside triphosphate | cytosol | 3.5.4.16 | peg3_1015 | -
formate transport in via proton symport | H+ [extracellular space] + Formate [extracellular space] ⇌ H+ [cytosol] + Formate [cytosol] | several | - | peg3_235 | -
2 5 Diaminopyrimidine nucleoside triphosphate mutase | 2,5-Diaminopyrimidine nucleoside triphosphate ⇌ 2,5-Diamino-6-(5'-triphosphoryl-3',4'-trihydroxy-2'-oxopentyl)- amino-4-oxopyrimidine | cytosol | 3.5.4.16 | peg3_1015 | -
2 Amino 4 hydroxy 6 erythro 1 2 3 trihydroxypropyl dihydropteridine triphosphate hydrolase | 2,5-Diamino-6-(5'-triphosphoryl-3',4'-trihydroxy-2'-oxopentyl)- amino-4-oxopyrimidine → H2O + 7,8-Dihydroneopterin 3'-triphosphate | cytosol | 3.5.4.16 | peg3_1015 | -
isopentadecanoyl-Diacylglycerol kinase | ATP + 1,2-Diisopentadecanoyl-sn-glycerol ⇌ ADP + 1,2-diisopentadecanoyl-sn-glycerol 3-phosphate | cytosol | 2.7.1.107 | peg3_918 | -
sn-Glycero-3-phosphocholine glycerophosphohydrolase | H2O + Glycerophosphocholine → H+ + Glycerol-3-phosphate + Choline | cytosol | 3.1.4.2, 3.1.4.46 | peg3_958 or peg3_474 or peg3_957 or peg3_956 or peg3_587 | -
ATP:choline phosphotransferase | ATP + Choline ⇌ H+ + ADP + Phosphocholine | cytosol | 2.7.1.32 | peg3_229 | -
rxn12191 | NADP + Choline ⇌ H+ + NADPH + Betaine aldehyde | cytosol | 1.1.1.-, 1.1.1.1 | peg3_1625 or peg3_1252 | -
Biuret amidohydrolase | H+ + H2O + Biuret ⇌ CO2 + NH3 + Urea | cytosol | 3.5.1.84 | peg3_188 | -
NMN permease | Nicotinamide ribonucleotide [extracellular space] ⇌ Nicotinamide ribonucleotide [cytosol] | several | - | peg3_339 or peg3_340 or peg3_341 | -
ATP:nicotinamide-nucleotide adenylyltransferase | ATP + Nicotinamide ribonucleotide ⇌ PPi + NAD | cytosol | 2.7.7.1, 2.7.7.18 | peg3_338 or peg3_1332 | -
ATP:N-ribosylnicotinamide 5'-phosphotransferase | ATP + N-Ribosylnicotinamide ⇌ H+ + ADP + Nicotinamide ribonucleotide | cytosol | 2.7.1.22 | peg3_338 or peg3_194 | -
diacylglycerol kinase (n-C18:1) | ATP + 1,2-Diacyl-sn-glycerol dioctadec-11-enoyl ⇌ ADP + 1,2-dioctadec-11-enoyl-sn-glycerol 3-phosphate | cytosol | 2.7.1.107 | peg3_918 | -
diacylglycerol kinase (n-C16:0) | ATP + 1,2-Diacyl-sn-glycerol dihexadecanoyl ⇌ ADP + 1,2-dihexadecanoyl-sn-glycerol 3-phosphate | cytosol | 2.7.1.107 | peg3_918 | -
hydroxycinnamoyl CoA anthocyanidin 3 5 diglucoside 5 O glucoside 6 O hydroxycinnamoyltransferase | Caffeoyl-CoA + Cyanin ⇌ CoA + Cyanidin 3-glucoside 5-caffeoylglucoside | cytosol | 2.3.1.153 | peg3_451 | -
oligopeptide transporting ATPase | H2O [cytosol] + ATP [cytosol] + Gly-Met [extracellular space] → H+ [cytosol] + ADP [cytosol] + Phosphate [cytosol] + Gly-Met [cytosol] | several | 3.6.3.23, 3.A.1.5.- | peg3_1260 or peg3_1262 or peg3_1261 or peg3_1385 or peg3_1195 or peg3_1196 or peg3_861 or peg3_1197 or peg3_1194 | -
phosphate transporting ATPase | H2O [cytosol] + ATP [cytosol] + Phosphate [extracellular space] ⇌ H+ [cytosol] + ADP [cytosol] + 2 Phosphate [cytosol] | several | 3.6.3.27, 3.A.1.7.-, 7.3.2.1 | (peg3_609 or peg3_610) and peg3_611 and peg3_612 and (peg3_613 or peg3_616 or peg3_615) | -
rxn04457 | 5-Hydroxy-2-oxo-4-ureido-2,5-dihydro-1H-imidazole-5-carboxylate → CO2 + (R)-Allantoin | cytosol | - | unknown gene | -
nonpolar amino acid transporting ATPase | H2O [cytosol] + ATP [cytosol] + L-Methionine [extracellular space] → H+ [cytosol] + ADP [cytosol] + Phosphate [cytosol] + L-Methionine [cytosol] | several | 3.6.3.22 | (peg3_786 or peg3_1302 or peg3_785) and unknown gene and peg3_789 | -
cytochrome oxidase bo3 (ubiquinol-8: 2.5 protons) | 2.5 H+ [cytosol] + Ubiquinol-8 [cytosol] + 0.5 O2 [cytosol] → H2O [cytosol] + Ubiquinone-8 [cytosol] + 2.5 H+ [extracellular space] | several | - | (peg3_644 and peg3_643) or (peg3_641 and peg3_642 and unknown genes | -
Undecaprenyl-diphospho-N-acetylmuramoyl-(N-acetylglucosamine)- | ATP + NH3 + Undecaprenyl-diphospho-N-acetylmuramoyl-(N-acetylglucosamine)-L-alanyl-D-glutamyl-L-lysyl-D-alanyl-D-alanine → H+ + ADP + Phosphate + Undecaprenyl-diphospho-N-acetylmuramoyl-(N-acetylglucosamine)-L-alanyl-D-glutaminyl-L-lysyl-D-alanyl-D-alanine | cytosol | 6.3.1.2 | peg3_979 | -
hydroxycinnamoyl CoA anthocyanidin 3 5 diglucoside 5 O glucoside 6 O hydroxycinnamoyltransferase | Caffeoyl-CoA + Delphin ⇌ CoA + Delphinidin 3-glucoside 5-caffoyl-glucoside | cytosol | 2.3.1.153 | peg3_451 | -
Acylamide aminohydrolase | H2O + Benzamide → NH3 + Benzoate | cytosol | 3.5.1.4 | peg3_1574 | -
rxn03282 | NAD + 5beta-Cholestane-3alpha,7alpha,26-triol ⇌ H+ + NADH + 3alpha,7alpha-Dihydroxy-5beta-cholestan-26-al | cytosol | 1.1.1.1 | peg3_1625 or peg3_1252 | -
rxn04723 | H2O + NAD + 3-Methylsalicylaldehyde ⇌ 2 H+ + NADH + 3-Methylsalicylate | cytosol | 1.2.1.- | peg3_1273 | -
oligopeptide transporting ATPase | H2O [cytosol] + ATP [cytosol] + ala-L-asp-L [extracellular space] → H+ [cytosol] + ADP [cytosol] + Phosphate [cytosol] + ala-L-asp-L [cytosol] | several | 3.6.3.23, 3.A.1.5.- | peg3_1260 or peg3_1262 or peg3_1261 or peg3_1195 or peg3_1385 or peg3_861 or peg3_1196 or peg3_1197 or peg3_1194 | -
ATP:deoxyguanosine 5'-phosphotransferase | ATP + Deoxyguanosine ⇌ H+ + ADP + dGMP | cytosol | 2.7.1.113 | ((peg3_1443 or peg3_585) and (peg3_585 or peg3_1443)) or peg3_1443 or peg3_585 | -
4-Guanidinobutanamide amidohydrolase | H2O + 4-Guanidinobutanamide → NH3 + 4-Guanidinobutanoate | cytosol | 3.5.1.4 | peg3_1574 | -
Branched chain amino acid:H+ symporter (Isoleucine) | H+ [extracellular space] + L-Isoleucine [extracellular space] ⇌ H+ [cytosol] + L-Isoleucine [cytosol] | several | - | peg3_260 | -
3-Phospho-D-erythronate hydro-lyase | 3-Phospho-D-erythronate ⇌ H2O + Phosphoenol-4-deoxy-3-tetrulosonate | cytosol | 4.2.1.11 | peg3_944 | -
ATP GDP phosphotransferase | ATP + GDP ⇌ ADP + GTP | cytosol | 2.7.4.6 | peg3_412 | -
(3R)-3-Hydroxypalmitoyl-[acyl-carrier-protein]:NADP+ oxidoreductase | NADP + R-3-hydroxypalmitoyl-acyl-carrierprotein- ⇌ NADPH + 3-oxohexadecanoyl-acp | cytosol | 1.1.1.100, 2.3.1.85, 2.3.1.86 | peg3_1422 | -
ATP:lipoate adenylyltransferase | ATP + Lipoate ⇌ PPi + Lipoyl-AMP | cytosol | 2.7.7.63 | peg3_960 or peg3_959 | -
precorrin-8X methylmutase | 2 H+ + Cobalt-precorrin 8 ⇌ Cobyrinate | cytosol | 5.4.1.2, 5.4.99.60 | peg3_596 | -
Gly-Phe ABC transporters | H2O [cytosol] + ATP [cytosol] + Gly-Phe [extracellular space] → H+ [cytosol] + ADP [cytosol] + Phosphate [cytosol] + Gly-Phe [cytosol] | several | 3.A.1.5.- | peg3_1260 or peg3_1262 or peg3_1261 or peg3_1197 or peg3_1194 or peg3_1385 or peg3_1195 or peg3_1196 or peg3_861 | -
5,6-Dihydrouracil:NAD+ oxidoreductase | NAD + Hydrouracil ⇌ H+ + NADH + Uracil | cytosol | 1.3.1.1 | peg3_506 | -
Uracil permease | H+ [extracellular space] + Uracil [extracellular space] ⇌ H+ [cytosol] + Uracil [cytosol] | several | 2.A.40.-.- | peg3_1224 | -
GTP 7,8-8,9-dihydrolase | H2O + GTP → H+ + 7,8-Dihydroneopterin 3'-triphosphate + Formate | cytosol | 3.5.4.16 | peg3_1015 | -
rxn03921 | H2O + NAD + 1-Hydroxy-2-naphthaldehyde ⇌ 2 H+ + NADH + 1-Hydroxy-2-naphthoate | cytosol | 1.2.1.- | peg3_1273 | -
D-xylose transport in via proton symport | H+ [extracellular space] + Xylose [extracellular space] ⇌ H+ [cytosol] + Xylose [cytosol] | several | - | unknown gene and peg3_1295 | -
D xylose aldose ketose isomerase | Xylose ⇌ D-Lyxulose | cytosol | 5.3.1.5 | peg3_1293 or peg3_849 | -
6-Amino-2-oxohexanoate cyclation | 2-Oxo-6-aminocaproate → H+ + H2O + delta1-Piperideine-2-carboxylate | cytosol | - | unknown gene | -
formaldehyde:NAD+ oxidoreductase (mycothiol-formylating) | NAD + Formaldehyde + Mycothiol ⇌ H+ + NADH + S-Formylmycothiol | cytosol | 1.2.1.-, 1.2.1.66 | peg3_1273 | -
Glycerate NADP oxidoreductase | NADP + Glycerate ⇌ H+ + NADPH + Tartronate semialdehyde | cytosol | 1.1.1.60 | peg3_1599 or peg3_1598 or peg3_1598 or peg3_1599 | -
D methionine transport via ABC system | H2O [cytosol] + ATP [cytosol] + D-Methionine [extracellular space] → H+ [cytosol] + ADP [cytosol] + Phosphate [cytosol] + D-Methionine [cytosol] | several | 7.4.2.j | (peg3_785 or peg3_1302 or peg3_786) and unknown gene and peg3_789 | -
ATP:L-homoserine O-phosphotransferase | ATP + L-Homoserine ⇌ H+ + ADP + O-Phospho-L-homoserine | cytosol | 2.7.1.39 | peg3_912 | -
O phospho L homoserine phosphate lyase adding waterL threonine forming | H2O + O-Phospho-L-homoserine → Phosphate + L-Threonine | cytosol | 4.2.3.1, 4.2.99.2 | peg3_910 | -
trans-3-Chloro-2-propene-1-ol:NAD+ oxidoreductase | NAD + trans-3-Chloro-2-propene-1-ol ⇌ H+ + NADH + 3-Chloroallyl aldehyde | cytosol | 1.1.1.1 | peg3_1625 or peg3_1252 | -
rxn03012 | L-2-Amino-6-oxopimelate → H+ + H2O + tetrahydrodipicolinate | cytosol | 3.5.99.- | unknown gene | -
1D myo Inositol 3 phosphate phosphohydrolase | H2O + Inositol 3-phosphate → Phosphate + L-Inositol | cytosol | 3.1.3.25 | peg3_186 | -
Secondary_alcohol:NAD+ oxidoreductase | NAD + Secondary alcohol ⇌ H+ + NADH + Ketone | cytosol | 1.1.1.1 | peg3_1625 or peg3_1252 | -
cis-3-Chloro-2-propene-1-ol:NAD+ oxidoreductase | NAD + cis-3-Chloro-2-propene-1-ol ⇌ H+ + NADH + cis-3-Chloroallyl aldehyde | cytosol | 1.1.1.1 | peg3_1252 or peg3_1625 | -
Gly-Cys ABC transporters | H2O [cytosol] + ATP [cytosol] + Gly-Cys [extracellular space] → H+ [cytosol] + ADP [cytosol] + Phosphate [cytosol] + Gly-Cys [cytosol] | several | 3.A.1.5.- | peg3_1260 or peg3_1262 or peg3_1261 or peg3_1195 or peg3_1385 or peg3_861 or peg3_1196 or peg3_1197 or peg3_1194 | -
cis-2-Methyl-5-isopropylhexa-2,5-dienal dehydrogenase | H2O + NAD + cis-2-Methyl-5-isopropylhexa-2,5-dienal ⇌ 2 H+ + NADH + cis-2-Methyl-5-isopropylhexa-2,5-dienoic acid | cytosol | 1.2.1.- | peg3_1273 | -
4-hydroxy-5-phenyltetrahydro-1,3-oxazin-2-one:NAD+ oxidoreductase | NAD + 4-Hydroxy-5-phenyltetrahydro-1,3-oxazin-2-one ⇌ H+ + NADH + 5-Phenyl-1,3-oxazinane-2,4-dione | cytosol | 1.1.1.1 | peg3_1625 or peg3_1252 | -
Succinate-semialdehyde:NAD+ oxidoreductase | H2O + NAD + 4-Oxobutanoate → 2 H+ + NADH + Succinate | cytosol | 1.2.1.16, 1.2.1.24 | peg3_709 | -
riboflavin transport in via proton symport | H+ [extracellular space] + Riboflavin [extracellular space] ⇌ H+ [cytosol] + Riboflavin [cytosol] | several | - | peg3_49 | -
reduced riboflavin NAD oxidoreductase | 2 H+ + NADH + Riboflavin ⇌ NAD + Reduced riboflavin | cytosol | 1.5.1.30, 1.5.1.41 | peg3_755 | -
ATP:riboflavin 5'-phosphotransferase | ATP + Riboflavin ⇌ H+ + ADP + FMN | cytosol | 2.7.1.26 | peg3_194 and peg3_194 | -
ATP:FMN adenylyltransferase | ATP + FMN → PPi + FAD | cytosol | 2.7.7.2 | peg3_194 and peg3_194 | -
ATP:streptomycin 6-phosphotransferase | ATP + Streptomycin ⇌ ADP + Streptomycin 6-phosphate | cytosol | 2.7.1.72 | peg3_1443 or peg3_585 | -
ATP:2-dehydro-3-deoxy-D-gluconate 6-phosphotransferase | ATP + 2-keto-3-deoxygluconate ⇌ H+ + ADP + 2-Keto-3-deoxy-6-phosphogluconate | cytosol | 2.7.1.178, 2.7.1.45 | peg3_711 or peg3_1622 | -
alcophosphamide:NAD+ oxidoreductase | H+ + NADH + Aldophosphamide ⇌ NAD + Alcophosphamide | cytosol | 1.1.1.1 | peg3_1252 or peg3_1625 | -
L arabinose transport via ABC system | H2O [cytosol] + ATP [cytosol] + L-Arabinose [extracellular space] → H+ [cytosol] + ADP [cytosol] + Phosphate [cytosol] + L-Arabinose [cytosol] | several | - | peg3_1113 or peg3_1114 | -
L Arabinose aldose ketose isomerase | L-Arabinose ⇌ L-Ribulose | cytosol | 5.3.1.4 | peg3_1353 | -
L-Arabitol:NADP+ 1-oxidoreductase | NADP + L-Lyxitol ⇌ H+ + NADPH + L-Arabinose | cytosol | 1.1.1.21 | peg3_905 or peg3_904 or peg3_1133 | -
3-Isopropylmalate:NAD+ oxidoreductase | NAD + 3-Isopropylmalate ⇌ H+ + NADH + 2-isopropyl-3-oxosuccinate | cytosol | 1.1.1.85 | peg3_1102 or peg3_1287 or peg3_1288 or peg3_1287 or peg3_1102 or peg3_1288 | -
2-Oxo-4-methyl-3-carboxypentanoate decarboxylation | H+ + 2-isopropyl-3-oxosuccinate → CO2 + 4MOP | cytosol | - | peg3_1288 or peg3_1287 or peg3_1102 | -
isohexadecanoyl-Diacylglycerol kinase | ATP + 1,2-Diisohexadecanoyl-sn-glycerol ⇌ ADP + 1,2-diisohexadecanoyl-sn-glycerol 3-phosphate | cytosol | 2.7.1.107 | peg3_918 | -
ATP phosphohydrolase disaccharide importing | H2O [cytosol] + ATP [cytosol] + Amylotriose [extracellular space] → H+ [cytosol] + ADP [cytosol] + Phosphate [cytosol] + Amylotriose [cytosol] | several | 3.6.3.18 | peg3_1109 and unknown genes | -
propanoyl CoA phosphate propanoyltransferase | Phosphate + Propionyl-CoA ⇌ CoA + Propionyl phosphate | cytosol | 2.3.1.-, 2.3.1.222, 2.3.1.8 | peg3_285 | -
ATP propanoate phosphotransferase | ATP + Propionate ⇌ ADP + Propionyl phosphate | cytosol | 2.7.2.1, 2.7.2.15 | peg3_730 or peg3_32 | -
Acetoin:NAD+ oxidoreductase | H+ + NADH + DTYL → NAD + ACTN | cytosol | 1.1.1.-, 1.1.1.304, 1.1.1.5 | peg3_1624 or peg3_1303 | -
ATP:(R)-mevalonate 5-phosphotransferase | ATP + Mevalonic acid ⇌ H+ + ADP + 5-phosphomevalonate | cytosol | 2.7.1.36 | peg3_229 or peg3_1445 | -
ATP:(R)-5-phosphomevalonate phosphotransferase | H+ + ATP + 5-phosphomevalonate ⇌ ADP + 5-diphosphomevalonate | cytosol | 2.7.4.2 | peg3_231 | -
ATP R 5 diphosphomevalonate carboxy lyase adding ATP isopentenyl diphosphate forming | ATP + 5-diphosphomevalonate → ADP + Phosphate + CO2 + Isopentenyldiphosphate | cytosol | 4.1.1.33 | peg3_230 | -
trans trans Farnesyl diphosphate isopentenyl diphosphate farnesyltranstransferase | Isopentenyldiphosphate + Farnesyldiphosphate → PPi + H+ + Geranylgeranyl diphosphate | cytosol | 2.5.1.29 | peg3_446 or peg3_446 or peg3_1519 | -
geranylgeranyl diphosphate isopentenyl diphosphate transtransferase | Isopentenyldiphosphate + Geranylgeranyl diphosphate → PPi + H+ + pendp | cytosol | 2.5.1.81 | peg3_446 or peg3_1519 | -
PPTT | Isopentenyldiphosphate + pendp → PPi + H+ + all-trans-Hexaprenyl diphosphate | cytosol | 2.5.1.-, 2.5.1.33 | peg3_446 or peg3_1519 | -
trans-hexaprenyltranstransferase | Isopentenyldiphosphate + all-trans-Hexaprenyl diphosphate → PPi + H+ + all-trans-Heptaprenyl diphosphate | cytosol | 2.5.1.-, 2.5.1.30 | peg3_446 or (unknown gene and peg3_1519) | -
Isopentenyl-diphosphate delta3-delta2-isomerase | Isopentenyldiphosphate ⇌ DMAPP | cytosol | 5.3.3.2 | peg3_232 | -
dimethylallyl-diphosphate:leachianone-G 2''-dimethylallyltransferase | DMAPP + Leachianone G ⇌ PPi + H+ + Sophoraflavanone G | cytosol | 2.5.1.71 | peg3_473 | -
Dimethylallyl-diphosphate:isopentenyl-diphosphate | Isopentenyldiphosphate + DMAPP → PPi + H+ + Geranyldiphosphate | cytosol | 2.5.1.1 | peg3_446 and peg3_446 and peg3_446 and peg3_446 | -
Geranyl-diphosphate:isopentenyl-diphosphate geranyltrans-transferase | Isopentenyldiphosphate + Geranyldiphosphate → PPi + H+ + Farnesyldiphosphate | cytosol | 2.5.1.10 | (peg3_446 and peg3_446 and peg3_446 and peg3_446) or peg3_446 | -
Farnesyl diphosphate Isopentenyl diphosphate farnesyl cistransferase | Isopentenyldiphosphate + Farnesyldiphosphate → PPi + H+ + trans,trans,cis-Geranylgeranyl diphosphate | cytosol | 2.5.1.- | peg3_1013 | -
2E 6E farnesyl diphosphate lyase 3E 6E alpha farnesene forming | Farnesyldiphosphate ⇌ PPi + H+ + alpha-Farnesene | cytosol | 4.2.3.46 | peg3_508 | -
dimethylallyl-diphosphate:naringenin 8-dimethylallyltransferase | DMAPP + Naringenin ⇌ PPi + H+ + Flavaprenin | cytosol | 2.5.1.70 | peg3_1341 | -
2 naphthylmethanol NAD oxidoreductase | NAD + (2-Naphthyl)methanol ⇌ H+ + NADH + 2-Naphthaldehyde | cytosol | 1.1.1.1 | peg3_1252 or peg3_1625 | -
rxn04737 | H2O + NAD + 2-Naphthaldehyde ⇌ 2 H+ + NADH + 2-Naphthoic acid | cytosol | 1.2.1.- | peg3_1273 | -
primary_alcohol:NAD+ oxidoreductase | NAD + 1-Alcohol ⇌ H+ + NADH + RCHO | cytosol | 1.1.1.1, 1.1.1.71 | peg3_1252 or peg3_1625 | -
2-Phospho-D-glycerate 2,3-phosphomutase | 2-Phospho-D-glycerate ⇌ 3-Phosphoglycerate | cytosol | 5.4.2.1, 5.4.2.11, 5.4.2.12 | peg3_440 or peg3_1225 | -
3-Phospho-D-glycerate:NAD+ 2-oxidoreductase | NAD + 3-Phosphoglycerate ⇌ H+ + NADH + 3-Phosphonooxypyruvate | cytosol | 1.1.1.95 | peg3_15 or peg3_167 or peg3_769 or peg3_283 or peg3_14 | -
UDPglucosamine 4-epimerase | UDP-glucosamine ⇌ UDP-galactosamine | cytosol | 5.1.3.16 | peg3_1451 | -
2 3 Dihydroxy 3 methylpentanoate hydro lyase | 2,3-Dihydroxy-3-methylvalerate → H2O + 3MOP | cytosol | 4.2.1.9 | peg3_1092 | -
ADPribose ribophosphohydrolase | H2O + ADPribose → 2 H+ + AMP + ribose-5-phosphate | cytosol | 3.6.1.-, 3.6.1.13, 3.6.1.21 | peg3_993 | -
rxn03366 | H2O + NADP + 5-(2'-Formylethyl)-4,6-dihydroxypicolinate ⇌ 2 H+ + NADPH + 5-(2'-Carboxyethyl)-4,6-dihydroxypicolinate | cytosol | 1.2.1.- | peg3_1273 | -
F1 ATPase | ADP [cytosol] + Phosphate [cytosol] + 4 H+ [extracellular space] ⇌ 3 H+ [cytosol] + H2O [cytosol] + ATP [cytosol] | several | 3.6.3.14, 7.1.2.2 | unknown genes and peg3_1219 and peg3_1216 and unknown gene and peg3_1218 and peg3_1220 and peg3_1217 and unknown gene | -
O-Acylcarnitine acylhydrolase | H2O + O-Acylcarnitine ⇌ H+ + Carboxylic acid + Carnitine | cytosol | 3.1.1.28 | peg3_1041 | -
ATP:deoxyadenosine 5'-phosphotransferase | ATP + Deoxyadenosine ⇌ H+ + ADP + dAMP | cytosol | 2.7.1.76 | (peg3_585 or peg3_1443) and (peg3_1443 or peg3_585) | -
isoheptadecanoyl-Diacylglycerol kinase | ATP + 1,2-Diisoheptadecanoyl-sn-glycerol ⇌ ADP + 1,2-diisoheptadecanoyl-sn-glycerol 3-phosphate | cytosol | 2.7.1.107 | peg3_918 | -
rxn07876 | H2O + NAD + (R)-(+)-Citronellal ⇌ 2 H+ + NADH + Citronellate | cytosol | 1.2.1.- | peg3_1273 | -

Subsystem: Cytosol 0